Ligand: [3H]SB-674042
Type: synthetic organic

Targets:
1. OX1 receptor [HCRTR1] (antagonist; pKd 8.3-9.1; human; PMID 14691055, 19542319, 20404073)
2. OX2 receptor [HCRTR2] (antagonist, selective; pKd 6.9; human; PMID 14691055, 19542319)